[LarE protein]-dehydroalanine (cpd42609) in ModelSEED biochemistry

Formed in:
- [LarE protein]-S-[5-carboxy-1-(5-O-phosphono-beta-D-ribofuranosyl)pyridinium-3-carbonyl]-L-cysteine <=> H+ + PCTMN + [LarE protein]-dehydroalanine (rxn53761)
- [LarE protein]-S-[1-(5-O-phosphono-beta-D-ribofuranosyl)-5-(sulfanylcarbonyl)pyridinium-3-carbonyl]-L-cysteine <=> H+ + P2TMN + [LarE protein]-dehydroalanine (rxn53763)
- ATP + P2CMN + [LarE protein]-L-cysteine <=> PPi + AMP + H+ + PCTMN + [LarE protein]-dehydroalanine (rxn53765)
- ATP + PCTMN + [LarE protein]-L-cysteine <=> PPi + AMP + H+ + P2TMN + [LarE protein]-dehydroalanine (rxn53784)